# RutR regulon

Organism: Escherichia coli str. K-12 substr. MG1655
Source: CollecTF

Repressed targets (1):
- ves (b1742), HutD family protein Ves: site TTTACCACCTGGTCCG at NC_000913.2:1822681-1822696, ChIP-chip, EMSA, Northern blot, PMID 18515344

Regulator gene: P0ACU2, DNA-binding transcriptional regulator RutR
